Organism: Cronobacter sakazakii (strain ATCC BAA-894) (Enterobacter sakazakii)

Sub-pathway: putrescine from agmatine
Step 1 of 1: Agmatinase, gene speB (ESA_00403), UniProt A7MJQ1, EC 3.5.3.11
  agmatine + H2O = urea + putrescine [RHEA:13929]
  Cofactors: Mn(2+)
  Evidence for the pathway: by sequence model

Pathway: putrescine biosynthesis via agmatine pathway (amine and polyamine biosynthesis) in Cronobacter sakazakii (strain ATCC BAA-894) (Enterobacter sakazakii).
